PI 540
Homo sapiens, Comparative Toxicogenomics Database, MeSH C544306

PI 540 results in decreased phosphorylation of protein:
- AKT1, RPS6KB1 (PMID 19584227)
